Organism: Homo sapiens
EC: 3.1.6.1, 3.1.6.18
Location: Secreted (Potential)
General function: Involved in catalytic activity
Domains: Sulfatase (PF00884)

Associated metabolites
Calcium

Gene Ontology
Function: sulfuric ester hydrolase activity; hydrolase activity, acting on ester bonds; catalytic activity; hydrolase activity
Process: metabolic process

References
PMID 14702039, PMID 15489334, PMID 17974005, PMID 12975309, PMID 16174644, PMID 16500042

Protein: Arylsulfatase K (gene ARSK, UniProt Q6UWY0, HMDBP07461, locus 5q15); also called ASK, Telethon sulfatase